EC 1.1.1.17: mannitol-1-phosphate 5-dehydrogenase

Reaction catalysed:
- D-mannitol 1-phosphate + NAD(+) = beta-D-fructose 6-phosphate + NADH + H(+)
Class: Oxidoreductases (EC 1.-.-.-) > Acting on the CH-OH group of donors (EC 1.1.-.-) > With NAD(+) or NADP(+) as acceptor (EC 1.1.1.-)
Rhea reactions: D-mannitol 1-phosphate + NAD(+) = beta-D-fructose 6-phosphate + NADH + H(+) (RHEA:19661)
Cofactors recorded on its proteins: Zn(2+) (1)

Swiss-Prot proteins (160 in 160 organisms):
- Actinobacillus pleuropneumoniae serotype 3 (strain JL03): mtlD (B0BRV5)
- Actinobacillus pleuropneumoniae serotype 5b (strain L20): mtlD (A3N2S7)
- Actinobacillus pleuropneumoniae serotype 7 (strain AP76): mtlD (B3H2M6)
- Aeromonas salmonicida (strain A449): mtlD (A4SS45)
- Aliivibrio fischeri (strain ATCC 700601 / ES114) (Vibrio fischeri): yggP (Q5E1G4)
- Aliivibrio salmonicida (strain LFI1238) (Vibrio salmonicida (strain LFI1238)): mtlD (B6EN80)
- Alternaria alternata (Alternaria rot fungus) (Torula alternata): Q6UQ76
- Anoxybacillus flavithermus (strain DSM 21510 / WK1): mtlD (B7GJR4)
- Arthrobacter sp. (strain FB24): mtlD (A0K258)
- Aspergillus clavatus (strain ATCC 1007 / CBS 513.65 / DSM 816 / NCTC 3887 / NRRL 1 / QM 1276 / 107): mpdA (A1C6B4)
- Aspergillus fischeri (strain ATCC 1020 / DSM 3700 / CBS 544.65 / FGSC A1164 / JCM 1740 / NRRL 181 / WB 181) (Neosartorya fischeri): mpdA (A1DGY9)
- Aspergillus fumigatus (strain ATCC MYA-4609 / CBS 101355 / FGSC A1100 / Af293) (Neosartorya fumigata): mpdA (Q4X1A4)
- Aspergillus fumigatus (strain CBS 144.89 / FGSC A1163 / CEA10) (Neosartorya fumigata): mpdA (B0XS99)
- Aspergillus nidulans (strain FGSC A4 / ATCC 38163 / CBS 112.46 / NRRL 194 / M139) (Emericella nidulans): mpdA (Q5B0F5)
- Aspergillus niger: mpdA (Q8NJJ1)
- Aspergillus niger (strain ATCC MYA-4892 / CBS 513.88 / FGSC A1513): mpdA (A2QD49)
- Aspergillus oryzae (strain ATCC 42149 / RIB 40) (Yellow koji mold): mpdA (Q2U059)
- Aspergillus terreus (strain NIH 2624 / FGSC A1156): mpdA (Q0CXS6)
- Aureobasidium melanogenum (Aureobasidium pullulans var. melanogenum): A0A223HDH4
- Bacillus licheniformis (strain ATCC 14580 / DSM 13 / JCM 2505 / CCUG 7422 / NBRC 12200 / NCIMB 9375 / NCTC 10341 / NRRL NRS-1264 / Gibson 46): mtlD (Q65NA1)
- Bacillus pumilus (strain SAFR-032): mtlD (A8F9Z9)
- Bacillus subtilis (strain 168): mtlD (P42957)
- Bacillus velezensis (strain DSM 23117 / BGSC 10A6 / LMG 26770 / FZB42) (Bacillus amyloliquefaciens subsp. plantarum): mtlD (A7Z1E8)
- Brevibacillus brevis (strain 47 / JCM 6285 / NBRC 100599): mtlD (C0Z8I6)
- Buchnera aphidicola subsp. Acyrthosiphon pisum (strain 5A): mtlD (B8D8D5)
- Buchnera aphidicola subsp. Acyrthosiphon pisum (strain APS) (Acyrthosiphon pisum symbiotic bacterium): mtlD (P57634)
- Buchnera aphidicola subsp. Acyrthosiphon pisum (strain Tuc7): mtlD (B8D892)
- Buchnera aphidicola subsp. Baizongia pistaciae (strain Bp): mtlD (Q89A37)
- Buchnera aphidicola subsp. Schizaphis graminum (strain Sg): mtlD (Q8K912)
- Caldanaerobacter subterraneus subsp. tengcongensis (strain DSM 15242 / JCM 11007 / NBRC 100824 / MB4) (Thermoanaerobacter tengcongensis): mtlD (Q8RCS0)
- Chaetomium globosum (strain ATCC 6205 / CBS 148.51 / DSM 1962 / NBRC 6347 / NRRL 1970) (Soil fungus): CHGG_04059 (Q2H2D7)
- Clostridium acetobutylicum (strain ATCC 824 / DSM 792 / JCM 1419 / IAM 19013 / LMG 5710 / NBRC 13948 / NRRL B-527 / VKM B-1787 / 2291 / W): mtlD (O65992)
- Coccidioides immitis (strain RS) (Valley fever fungus): CIMG_07907 (Q1DP56)
- Cronobacter sakazakii (strain ATCC BAA-894) (Enterobacter sakazakii): mtlD (A7MNE5)
- Enterococcus faecalis (strain ATCC 700802 / V583): mtlD (P27543)
- Erwinia tasmaniensis (strain DSM 17950 / CFBP 7177 / CIP 109463 / NCPPB 4357 / Et1/99): mtlD (B2VCH7)
- Escherichia coli (strain 55989 / EAEC): mtlD (B7L723)
- Escherichia coli (strain ATCC 8739 / DSM 1576 / NBRC 3972 / NCIMB 8545 / WDCM 00012 / Crooks): mtlD (B1IZJ2)
- Escherichia coli (strain K12 / DH10B): mtlD (B1X8L4)
- Escherichia coli (strain K12 / MC4100 / BW2952): mtlD (C4ZXJ1)
- Escherichia coli (strain K12): mtlD (P09424)
- Escherichia coli (strain SE11): mtlD (B6I3H6)
- Escherichia coli (strain SMS-3-5 / SECEC): mtlD (B1LK35)
- Escherichia coli O127:H6 (strain E2348/69 / EPEC): mtlD (B7ULF5)
- Escherichia coli O139:H28 (strain E24377A / ETEC): mtlD (A7ZTE9)
- Escherichia coli O157:H7: mtlD (Q8XDG9)
- Escherichia coli O157:H7 (strain EC4115 / EHEC): mtlD (B5YW99)
- Escherichia coli O17:K52:H18 (strain UMN026 / ExPEC): mtlD (B7NEQ1)
- Escherichia coli O45:K1 (strain S88 / ExPEC): mtlD (B7MFG0)
- Escherichia coli O6:H1 (strain CFT073 / ATCC 700928 / UPEC): mtlD (Q8FCB7)
- Escherichia coli O7:K1 (strain IAI39 / ExPEC): mtlD (B7NPA3)
- Escherichia coli O8 (strain IAI1): mtlD (B7M3M7)
- Escherichia coli O81 (strain ED1a): mtlD (B7N242)
- Escherichia coli O9:H4 (strain HS): mtlD (A8A660)
- Exiguobacterium artemiae (strain DSM 17290 / CCUG 55495 / CIP 109462 / JCM 13490 / 255-15) (Exiguobacterium sibiricum): mtlD (B1YHJ8)
- Exiguobacterium sp. (strain ATCC BAA-1283 / AT1b): mtlD (C4L274)
- Geobacillus kaustophilus (strain HTA426): mtlD (Q5KYK6)
- Geobacillus stearothermophilus (Bacillus stearothermophilus): mtlD (Q45421)
- Geobacillus thermodenitrificans (strain NG80-2): mtlD (A4IPF0)
- Halalkalibacterium halodurans (strain ATCC BAA-125 / DSM 18197 / FERM 7344 / JCM 9153 / C-125) (Bacillus halodurans): mtlD (Q9K681)
- Histoplasma mississippiense (Darling's disease fungus): HCAG_08720 (A6RGF3)
- Klebsiella pneumoniae: mtlD (Q9XBM6)
- Klebsiella pneumoniae subsp. pneumoniae (strain ATCC 700721 / MGH 78578): mtlD (A6TFJ4)
- Klebsiella variicola (strain 342) (Klebsiella pneumoniae): mtlD (B5XMV6)
- Lacticaseibacillus casei (strain BL23) (Lactobacillus casei): mtlD (B3WBT3)
- Lacticaseibacillus paracasei (strain ATCC 334 / BCRC 17002 / CCUG 31169 / CIP 107868 / KCTC 3260 / NRRL B-441) (Lactobacillus paracasei): mtlD (Q033M9)
- Lactiplantibacillus plantarum (strain ATCC BAA-793 / NCIMB 8826 / WCFS1) (Lactobacillus plantarum): mtlD (Q88ZS1)
- Lactococcus lactis subsp. cremoris (strain MG1363): mtlD (A2RH97)
- Lactococcus lactis subsp. cremoris (strain SK11): mtlD (Q033G3)
- Lactococcus lactis subsp. lactis (strain IL1403) (Streptococcus lactis): mtlD (Q9CJH1)
- Leifsonia xyli subsp. xyli (strain CTCB07): mtlD (Q6AHH7)
- Ligilactobacillus salivarius (strain UCC118) (Lactobacillus salivarius): mtlD (Q1WRQ9)
- Mannheimia succiniciproducens (strain KCTC 0769BP / MBEL55E): mtlD (Q65VJ3)
- Mycoplasma mycoides subsp. mycoides SC (strain CCUG 32753 / NCTC 10114 / PG1): mtlD (P55800)
- Mycoplasmoides pneumoniae (strain ATCC 29342 / M129 / Subtype 1) (Mycoplasma pneumoniae): mtlD (P78008)
- Mycoplasmopsis pulmonis (strain UAB CTIP) (Mycoplasma pulmonis): mtlD (Q98PH2)
- Neurospora crassa (strain ATCC 24698 / 74-OR23-1A / CBS 708.71 / DSM 1257 / FGSC 987): NCU07318 (Q7SA44)
- Oceanobacillus iheyensis (strain DSM 14371 / CIP 107618 / JCM 11309 / KCTC 3954 / HTE831): mtlD (Q8EN87)
- Paenarthrobacter aurescens (strain TC1): mtlD (A1RBC4)
- Paracoccidioides brasiliensis: Q874B3
- Parastagonospora nodorum (strain SN15 / ATCC MYA-4574 / FGSC 10173) (Glume blotch fungus) (Phaeosphaeria nodorum): mpd1 (Q0U6E8)
- Pasteurella multocida (strain Pm70): mtlD (Q9CLY7)
- Pectobacterium atrosepticum (strain SCRI 1043 / ATCC BAA-672) (Erwinia carotovora subsp. atroseptica): mtlD (Q6DB14)
- Pectobacterium carotovorum subsp. carotovorum (strain PC1): mtlD (C6DII4)
- Penicillium rubens (strain ATCC 28089 / DSM 1075 / NRRL 1951 / Wisconsin 54-1255) (Penicillium chrysogenum): Pc22g20800 (B6HRL5)
- Photobacterium profundum (strain SS9): mtlD (Q6LKE5)
- Podospora anserina (strain S / ATCC MYA-4624 / DSM 980 / FGSC 10383) (Pleurage anserina): Pa_6_10260 (B2AND4)
- Pseudarthrobacter chlorophenolicus (strain ATCC 700700 / DSM 12829 / CIP 107037 / JCM 12360 / KCTC 9906 / NCIMB 13794 / A6) (Arthrobacter chlorophenolicus): mtlD (B8H7T9)
- Psychromonas ingrahamii (strain DSM 17664 / CCUG 51855 / 37): mtlD (A1SR48)
- Pyrenophora tritici-repentis (strain Pt-1C-BFP) (Wheat tan spot fungus) (Drechslera tritici-repentis): PTRG_11154 (B2WME4)
- Pyricularia oryzae (strain 70-15 / ATCC MYA-4617 / FGSC 8958) (Rice blast fungus) (Magnaporthe oryzae): MGG_10503 (P0CT14)
- Pyricularia oryzae (strain Y34) (Rice blast fungus) (Magnaporthe oryzae): OOU_Y34scaffold00406g8 (L7IBL2)
- Salmonella agona (strain SL483): mtlD (B5EX99)
- Salmonella dublin (strain CT_02021853): mtlD (B5FLG3)
- Salmonella enteritidis PT4 (strain P125109): mtlD (B5R5B9)
- Salmonella gallinarum (strain 287/91 / NCTC 13346): mtlD (B5RGJ1)
- Salmonella heidelberg (strain SL476): mtlD (B4T977)
- Salmonella newport (strain SL254): mtlD (B4SX95)
- Salmonella paratyphi A (strain AKU_12601): mtlD (B5BHX1)
- Salmonella paratyphi A (strain ATCC 9150 / SARB42): mtlD (Q5PLR3)
- Salmonella paratyphi B (strain ATCC BAA-1250 / SPB7): mtlD (A9MVI4)
- Salmonella schwarzengrund (strain CVM19633): mtlD (B4TZT8)
- Salmonella typhi: mtlD (Q8Z2E0)
- Salmonella typhimurium (strain LT2 / SGSC1412 / ATCC 700720): mtlD (Q8ZL67)
- Sclerotinia sclerotiorum (strain ATCC 18683 / 1980 / Ss-1) (White mold) (Whetzelinia sclerotiorum): SS1G_14022 (A7F8U1)
- Serratia proteamaculans (strain 568): mtlD (A8G7U3)
- Shigella boydii serotype 18 (strain CDC 3083-94 / BS512): mtlD (B2U5B1)
- Shigella boydii serotype 4 (strain Sb227): mtlD (Q31V29)
- Shigella flexneri: mtlD (Q83PQ0)
- Shigella sonnei (strain Ss046): mtlD (Q3YVW2)
- Shouchella clausii (strain KSM-K16) (Alkalihalobacillus clausii): mtlD (Q5WDV0)
- Sodalis glossinidius (strain morsitans): mtlD (Q2NX35)
- Staphylococcus aureus (strain COL): mtlD (Q9RL68)
- Staphylococcus aureus (strain JH1): mtlD (A6U3N9)
- Staphylococcus aureus (strain JH9): mtlD (A5IUU9)
- Staphylococcus aureus (strain MRSA252): mtlD (Q6GER8)
- Staphylococcus aureus (strain MSSA476): mtlD (Q6G7F3)
- Staphylococcus aureus (strain MW2): mtlD (P63956)
- Staphylococcus aureus (strain Mu3 / ATCC 700698): mtlD (A7X522)
- Staphylococcus aureus (strain Mu50 / ATCC 700699): mtlD (P63955)
- Staphylococcus aureus (strain N315): mtlD (P99140)
- Staphylococcus aureus (strain NCTC 8325 / PS 47): mtlD (Q2FW96)
- Staphylococcus aureus (strain Newman): mtlD (A6QJ00)
- Staphylococcus aureus (strain USA300 / TCH1516): mtlD (A8YYC5)
- Staphylococcus aureus (strain USA300): mtlD (Q2FEX4)
- Staphylococcus aureus (strain bovine RF122 / ET3-1): mtlD (Q2YYE8)
- Staphylococcus carnosus (strain TM300): mtlD (B9DM96)
- Staphylococcus haemolyticus (strain JCSC1435): mtlD (Q4L9Y4)
- Staphylococcus saprophyticus subsp. saprophyticus (strain ATCC 15305 / DSM 20229 / NCIMB 8711 / NCTC 7292 / S-41): mtlD (Q49ZA6)
- Streptococcus mutans serotype c (strain ATCC 700610 / UA159): mtlD (Q02418)
- Streptococcus pneumoniae (strain 70585): mtlD (C1C5D6)
- Streptococcus pneumoniae (strain ATCC 700669 / Spain 23F-1): mtlD (B8ZLG6)
- Streptococcus pneumoniae (strain ATCC BAA-255 / R6): mtlD (Q8DR31)
- Streptococcus pneumoniae (strain CGSP14): mtlD (B2ILU3)
- Streptococcus pneumoniae (strain Hungary19A-6): mtlD (B1I9J3)
- Streptococcus pneumoniae (strain JJA): mtlD (C1CCG5)
- Streptococcus pneumoniae serotype 19F (strain G54): mtlD (B5E7E0)
- Streptococcus pneumoniae serotype 2 (strain D39 / NCTC 7466): mtlD (Q04M75)
- Streptococcus pneumoniae serotype 4 (strain ATCC BAA-334 / TIGR4): mtlD (Q97SH1)
- Talaromyces marneffei (strain ATCC 18224 / CBS 334.59 / QM 7333) (Penicillium marneffei): PMAA_048060 (B6QP49)
- Thermoanaerobacter pseudethanolicus (strain ATCC 33223 / 39E) (Clostridium thermohydrosulfuricum): mtlD (B0KCW3)
- Thermoanaerobacter sp. (strain X514): mtlD (B0K280)
- Tolumonas auensis (strain DSM 9187 / NBRC 110442 / TA 4): mtlD (C4L8P4)
- Vibrio campbellii (strain ATCC BAA-1116): mtlD (A7MWS7)
- Vibrio cholerae serotype O1 (strain ATCC 39315 / El Tor Inaba N16961): mtlD (Q9KKQ6)
- Vibrio cholerae serotype O1 (strain ATCC 39541 / Classical Ogawa 395 / O395): mtlD (A5F155)
- Vibrio cholerae serotype O1 (strain M66-2): mtlD (C3LWV8)
- Vibrio parahaemolyticus serotype O3:K6 (strain RIMD 2210633): mtlD (Q87SQ3)
- Vibrio vulnificus (strain CMCP6): mtlD (Q8DEF5)
- Vibrio vulnificus (strain YJ016): mtlD (Q7MP60)
- Yersinia enterocolitica serotype O:8 / biotype 1B (strain NCTC 13174 / 8081): mtlD (A1JT46)
- Yersinia pestis: mtlD (Q8Z9X0)
- Yersinia pestis (strain Pestoides F): mtlD (A4TGP0)
- Yersinia pestis bv. Antiqua (strain Angola): mtlD (A9R4F6)
- Yersinia pestis bv. Antiqua (strain Antiqua): mtlD (Q1C3J5)
- Yersinia pestis bv. Antiqua (strain Nepal516): mtlD (Q1CD89)
- Yersinia pseudotuberculosis serotype I (strain IP32953): mtlD (Q663V5)
- Yersinia pseudotuberculosis serotype IB (strain PB1/+): mtlD (B2K7G3)
- Yersinia pseudotuberculosis serotype O:1b (strain IP 31758): mtlD (A7FP92)
- Yersinia pseudotuberculosis serotype O:3 (strain YPIII): mtlD (B1JH11)
